Organism: Homo sapiens

Regulation collected from pathway and interaction resources:
Binding partners, no direction known: ATXN1 [HPRD, SPIKE; PMID 16713569]; FKBP15 [HINT, Lit-BM-17; PMID 20923837, 22070227]; VPS35 [HINT, IntAct, Lit-BM-17; PMID 20923837, 24980502, 35271311]

Intercellular roles and location: intracellular, plasma membrane

Target: WASHC2C
Identifier: Q9Y4E1
Protein name: WASH complex subunit 2C